octanedioic acid (1-(3-azido-5-azidomethylbenzyl)-1H-pyrazol-4-yl)amide hydroxyamide
Homo sapiens, Comparative Toxicogenomics Database, MeSH C561227

Interactions in context:
- octanedioic acid (1-(3-azido-5-azidomethylbenzyl)-1H-pyrazol-4-yl)amide hydroxyamide binds to and results in decreased activity of HDAC8 protein (PMID 21548582)

Effects on cell and tissue processes:
- octanedioic acid (1-(3-azido-5-azidomethylbenzyl)-1H-pyrazol-4-yl)amide hydroxyamide results in decreased cell population proliferation, in Hep G2 Cells (PMID 21548582)
- octanedioic acid (1-(3-azido-5-azidomethylbenzyl)-1H-pyrazol-4-yl)amide hydroxyamide results in decreased cell population proliferation, in HeLa Cells (PMID 21548582)
- octanedioic acid (1-(3-azido-5-azidomethylbenzyl)-1H-pyrazol-4-yl)amide hydroxyamide results in decreased cell population proliferation, in Neurons, Cell Line, Tumor (PMID 21548582)
